# (R)-lactaldehyde:NAD+ oxidoreductase
KEGG reaction R02527

[Equation]
(R)-Lactaldehyde + NAD+ <=> Methylglyoxal + NADH + H+

[Compounds]
- NAD+ (C00003, C21H28N7O14P2)
- NADH (C00004, C21H29N7O14P2)
- H+ (C00080, H)
- Methylglyoxal (C00546, C3H4O2)
- (R)-Lactaldehyde (C00937, C3H6O2)

[Substrate-product pairs]
- NAD+ / NADH (RC00001)
- Methylglyoxal / (R)-Lactaldehyde (RC00670)

[Pathways]
- Pyruvate metabolism (map00620)
- Metabolic pathways (map01100)

[Enzymes]
- methylglyoxal reductase (NADH) (EC 1.1.1.78)
- glyoxylate reductase (NADP+) (EC 1.1.1.79)

[Orthologs]
- glyoxylate/hydroxypyruvate reductase (GRHPR, K00049): human GRHPR
- glyoxylate/hydroxypyruvate reductase (ghrA, K12972): E. coli ghrA

[Cross-references]
- RHEA: 24531
